Pathway figure: Multi-pathway reprogramming of endothelial plasticity in diabetic heart and aorta
Paper: Single-cell insights into maladaptive endothelial plasticity and therapeutic targets in diabetic vascular complications. Noura S. Alnuaimi, et al. Cardiovasc Diabetol. 2026;25(NA). PMC13317339, F6
Possible Homo sapiens genes, matched automatically to the figure's text: SOX18, FABP4, KLF2, VEGFA, KDR, HSPH1, HSPA1A, HSPB1, IMPDH1, IGFBP5, ARNT, IRF7, KLF11, FN1, ACTA2, SOX4, VIM, PRSS23, ANGPTL4, SDC4, COL4A2, IL1R1, STAT1, CXCL1, TGFBR2
Possible Mus musculus genes, matched automatically to the figure's text: Sox18, Fabp4, 106821731, Klf2, Vegfa, Kdr, Hsph1, Hspa1a, Hspb1, Impdh1, Hif1a, Igfbp5, Arnt, Irf7, Klf11, Fn1, Acta2, Sox4, Vim, Prss23, Angptl4, Pdgfb, Sdc4, Pdgfd, Col4a2, Il1r1, Stat1, Cxcl1, Tgfbr2, Ecs

Caption: Multi-pathway reprogramming of endothelial plasticity in diabetic heart and aorta. (A) Progressive EC state trajectory. Early diabetes shows expansion of angiogenic and EC-1 progenitor-like clusters with impaired proliferative capacity, alongside transiently adaptive lipid-handling populations. ECs progressively transition from angiogenic-homeostatic states with depletion of shear-responsive clusters toward inflammatory-injury clusters, with late-stage emergence of EndoMT-like, Impdh1 + pyroptotic, and metabolically exhausted populations, reflecting progressive loss of regenerative potential. (B) Cell-intrinsic signaling pathways. In health, active YAP drives KDR (VEGFR2) expression enabling VEGF-KDR signaling, while HIF-1α/HIF-2α heterodimerize with ARNT under hypoxia to induce VEGF transcription. Diabetic stress impairs angiogenesis through decreased YAP activity reducing KDR expression, ARNT downregulation reducing HIF-1α/ARNT dimerization and weakening hypoxic VEGF induction, and progressive Ets1 and Stat5 loss. EndoMT and fibrotic programming are driven by SOX4 upregulation inducing mesenchymal markers while suppressing endothelial identity genes, indirectly reversible by metformin; and ATF3 directly activating TGF-β2 transcription and promoting apoptosis specifically in late-stage venous ECs. KLF11 upregulation epigenetically represses TXNIP, SNAI1, and NOTCH1 promoters via to counteract EndoMT, but proves insufficiently protective. Igfbp5 upregulation in late-stage EC clusters promotes fibrosis; Impdh1 marks the terminal differentiation trajectory driving pyroptosis; Irf7 enrichment amplifies interferon-stimulated gene expression promoting inflammation; and heat shock protein suppression impairs proteostatic buffering capacity under metabolic stress. (C) Multicellular crosstalk. Pericyte TNFα suppresses angiogenic endothelial subclusters while activating inflammatory transcription and SASP factors; targeted by adalimumab, infliximab, etanercept, and MAR001. Macrophage IL-1β engages endothelial IL1R1/IL1RAP progressively amplifying Cxcl1 and Vcam1 expression promoting leukocyte adhesion and endothelial injury; targeted by anakinra, canakinumab, nadunolimab, and AMG-108. Cardiomyocyte ANGPTL4 signals via endothelial CDH5/SDC3 promoting pathological angiogenesis; targeted by MAR001. Fisetin targets endothelial senescence. EndoMT-like ECs release fibronectin promoting VSMC activation and ECM deposition; VSMCs reciprocally release IGFBP2, predicted to reinforce EC dysfunction, though experimental validation remains pending. EC PDGFB/PDGFD activates PDGFR + fibroblasts driving fibroblast expansion and cardiac fibrosis, with fibroblasts reciprocally secreting PDGFB perpetuating vascular stress; targeted by imatinib and anti-PDGF-BB DARPins. Tgfbr2 enrichment in EndMT + ECs provides rationale for TGFβRI/II targeting by galunisertib to suppress EndoMT-driven fibrotic remodeling. Red therapeutics; repurposing/blue; preclinical. Abbreviations listed in Supplementary Table S1. Generated using BioRender
